Organism: Homo sapiens

Ligands in cell-cell communication lists:
HSP90B1 (Endoplasmin): listed by CellTalkDB, LRdb, OmniPath ligrecextra, iTALK; PMID 32196115
IRAK4 (Interleukin-1 receptor-associated kinase 4): listed by CellTalkDB, LIANA consensus, LRdb, OmniPath ligrecextra; PMID 32196115
24-Epibrassinolide: listed by MetaLinksDB; metabolite binding; score 360
ADP: listed by MetaLinksDB; metabolite binding; score 934
Adenosine triphosphate: listed by MetaLinksDB; metabolite binding; score 948
Docosanol: listed by MetaLinksDB; metabolite activation; score 800
Glycerol: listed by MetaLinksDB; metabolite binding; score 296
Hydrogen: listed by MetaLinksDB; metabolite activation; score 900
L-Fucose: listed by MetaLinksDB; metabolite binding; score 510
PG(16:0/18:0): listed by MetaLinksDB; metabolite binding; score 586
Polyethylene glycol: listed by MetaLinksDB; metabolite binding; score 466
Sodium: listed by MetaLinksDB; metabolite binding; score 286; score 338

Receptor: TLR7
Protein name: Toll-like receptor 7